SH3RF3 (SH3 domain containing ring finger 3)
Signalling relations curated in SPIKE. Organism: Homo sapiens.

- Interacts with: PAK2 [PMID 16374509]; ADAM15 [PMID 16374509]